Doxorubicin
organism not stated, Comparative Toxicogenomics Database, MeSH D004317

Doxorubicin results in decreased expression of:
- CD38 (PMID 16878501)
- STMN1 (PMID 15474303)

Doxorubicin results in decreased activity of protein:
- NR3C1 (PMID 19255438)
- TOP2A (PMID 15688034)

Doxorubicin binds to protein:
- NOS3 (PMID 16870316)

Doxorubicin results in increased activity of protein:
- TP53 (PMID 18775851)

Doxorubicin results in decreased expression of protein:
- XDH (PMID 1565188)

Interactions in context:
- ABCB1 protein results in decreased susceptibility to Doxorubicin (PMID 15906164)
- ABCB1 results in decreased susceptibility to Doxorubicin (PMID 18451141)
- ABCC1 affects the susceptibility to Doxorubicin (PMID 21981718)
- chrysin inhibits the reaction [[NFE2L2 protein results in increased expression of [HMOX1 protein co-treated with AKR1B10 protein co-treated with ABCC5 protein]] which results in decreased susceptibility to Doxorubicin] (PMID 23994249)
- [NFE2L2 protein results in increased expression of [HMOX1 protein co-treated with AKR1B10 protein co-treated with ABCC5 protein]] which results in decreased susceptibility to Doxorubicin (PMID 23994249)
- ABCG2 results in decreased susceptibility to Doxorubicin (PMID 18451141)
- BCL2 affects the susceptibility to Doxorubicin (PMID 21981718)
- EDN1 protein inhibits the reaction [Doxorubicin results in decreased expression of BCL2 protein] (PMID 14736733)
- TSC22D3 protein inhibits the reaction [Doxorubicin results in increased expression of CASP3 protein modified form] (PMID 24480152)
- CBR1 protein results in increased metabolism of Doxorubicin (PMID 24975222)
- CBR1 protein results in increased reduction of Doxorubicin (PMID 24064738)
- [CBR1 protein results in increased reduction of Doxorubicin] which results in increased abundance of adriamycinol (PMID 24064738)
- CCNE1 protein results in decreased susceptibility to Doxorubicin (PMID 19385967)
- TSC22D3 protein inhibits the reaction [Doxorubicin affects the localization of CYCS protein] (PMID 24480152)
- 2-(2-amino-3-methoxyphenyl)-4H-1-benzopyran-4-one inhibits the reaction [EDN1 protein results in decreased susceptibility to Doxorubicin] (PMID 14736733)
- [BQ 485 binds to and results in decreased activity of EDNRA protein] inhibits the reaction [EDN1 protein results in decreased susceptibility to Doxorubicin] (PMID 14736733)
- [cyclo(Trp-Asp-Pro-Val-Leu) binds to and results in decreased activity of EDNRA protein] inhibits the reaction [EDN1 protein results in decreased susceptibility to Doxorubicin] (PMID 14736733)
- EDN1 protein inhibits the reaction [Doxorubicin results in increased expression of SOD2 protein] (PMID 14736733)
- EDN1 protein results in decreased susceptibility to Doxorubicin (PMID 14736733)
- MIR200B mRNA results in increased susceptibility to Doxorubicin (PMID 19839049)
- MIR200C mRNA results in increased susceptibility to Doxorubicin (PMID 19839049)
- MSI1 protein results in decreased susceptibility to Doxorubicin (PMID 29486283)
- SIRT1 protein results in decreased susceptibility to Doxorubicin (PMID 26712469)
- TP53 protein affects the susceptibility to Doxorubicin (PMID 15059885)
- TSC22D3 protein results in decreased susceptibility to Doxorubicin (PMID 24480152)

Effects on cell and tissue processes:
- Doxorubicin results in increased apoptotic process, in Brain, Cell Line, Tumor (PMID 16807353)
- PTEN protein modified form promotes the reaction [Doxorubicin results in increased apoptotic process], in Brain, Cell Line, Tumor (PMID 16807353)
- PTEN protein promotes the reaction [Doxorubicin results in increased apoptotic process], in Brain, Cell Line, Tumor (PMID 16807353)
- [TNFSF10 co-treated with Doxorubicin] results in increased apoptotic process, in Epithelium, Cell Line, Tumor (PMID 11472983)
- Doxorubicin results in decreased cell population proliferation, in Heart Ventricles, Myocytes, Cardiac (PMID 24291741)
- Doxorubicin results in decreased cell population proliferation, in Adipose Tissue, Mesenchymal Stem Cells, Cells, Cultured (PMID 24291741)
- CP protein inhibits the reaction [[Doxorubicin co-treated with Iron] results in increased membrane lipid catabolic process] (PMID 8401398)
- Deferoxamine inhibits the reaction [[Doxorubicin co-treated with Iron] results in increased membrane lipid catabolic process] (PMID 8401398)
- [Doxorubicin co-treated with Iron] results in increased membrane lipid catabolic process (PMID 8401398)
- Acetylcysteine inhibits the reaction [Doxorubicin results in increased positive regulation of cell size], in Myocytes, Cardiac, Cells, Cultured (PMID 11861821)
- Buthionine Sulfoximine promotes the reaction [Doxorubicin results in increased positive regulation of cell size], in Myocytes, Cardiac, Cells, Cultured (PMID 11861821)
- Doxorubicin results in increased positive regulation of cell size, in Myocytes, Cardiac, Cells, Cultured (PMID 11861821)
- Doxorubicin affects positive regulation of reactive oxygen species metabolic process (PMID 24211725)
- Doxorubicin results in increased protein oxidation (PMID 24211725)
- Acetylcysteine inhibits the reaction [Doxorubicin results in increased regulation of cell size], in Myocytes, Cardiac, Cells, Cultured (PMID 11861821)
- Buthionine Sulfoximine promotes the reaction [Doxorubicin results in increased regulation of cell size], in Myocytes, Cardiac, Cells, Cultured (PMID 11861821)
- Doxorubicin results in increased regulation of cell size, in Myocytes, Cardiac, Cells, Cultured (PMID 11861821)
- Doxorubicin results in increased regulation of lipoprotein lipid oxidation (PMID 24211725)
